MNXR171449: reaction in the MetaNetX namespace

Reaction: L-glutamyl-[protein] + ATP + L-glutamate = gamma-L-glutamyl-L-glutamyl-[protein] + ADP + phosphate
Not balanced or not checked.
Compounds:
- L-glutamyl-[protein] (MNXM1089969; rheaG:10208)
- ATP (MNXM3; chebi:30616), C10H12N5O13P3, charge -4, SMILES NC1=NC=NC2=C1N=CN2[C@@H]1O[C@H](COP(=O)([O-])OP(=O)([O-])OP(=O)([O-])[O-])[C@@H](O)[C@H]1O
- L-glutamate (MNXM741173; chebi:29985), C5H8NO4, charge -1, SMILES [NH3+][C@@H](CCC(=O)[O-])C(=O)[O-]
- gamma-L-glutamyl-L-glutamyl-[protein] (MNXM1091095; rheaG:15517)
- ADP (MNXM40333; chebi:456216), C10H12N5O10P2, charge -3, SMILES NC1=NC=NC2=C1N=CN2[C@@H]1O[C@H](COP(=O)([O-])OP(=O)([O-])[O-])[C@@H](O)[C@H]1O
- phosphate (MNXM9; chebi:43474), HO4P, charge -2, SMILES [H]OP(=O)([O-])[O-]

The same reaction in each source database:
- Rhea 60144: L-glutamyl-[protein] + L-glutamate + ATP = gamma-L-glutamyl-L-glutamyl-[protein] + ADP + phosphate + H(+)
